MNXR161328: Phospholipid: diacylglycerol acyltransferase (16:1(9Z)/20:5(5Z,8Z,11Z,14Z,17Z)/18:1(9Z))

Reaction: 1,2-Diacyl-sn-glycerol(16:1(9Z)/20:5(5Z,8Z,11Z,14Z,17Z)) (MNXM1091529) + Phosphatidylcholine(18:1(9Z)/18:1(9Z)) (MNXM1093776) = 1-18:1(9Z)-2-lysophosphatidylcholine (MNXM1091652) + Triacylglycerol (16:1(9Z)/20:5(5Z,8Z,11Z,14Z,17Z)/18:1(9Z)) (MNXM1094206)
Not balanced or not checked.
Compounds:
- 1,2-Diacyl-sn-glycerol(16:1(9Z)/20:5(5Z,8Z,11Z,14Z,17Z)) (MNXM1091529; biggM:12dgr1619Z205n3)
- Phosphatidylcholine(18:1(9Z)/18:1(9Z)) (MNXM1093776; biggM:pc181_9)
- 1-18:1(9Z)-2-lysophosphatidylcholine (MNXM1091652; biggM:1agpc181)
- Triacylglycerol (16:1(9Z)/20:5(5Z,8Z,11Z,14Z,17Z)/18:1(9Z)) (MNXM1094206; biggM:tag1619Z205n31819Z)

The same reaction in each source database:
- BiGG PLDAGAT_HDE_EPA_OLE_PC_5_c (Phospholipid: diacylglycerol acyltransferase (16:1(9Z)/20:5(5Z,8Z,11Z,14Z,17Z)/18:1(9Z))): 1-18:1(9Z)-2-lysophosphatidylcholine + Triacylglycerol (16:1(9Z)/20:5(5Z,8Z,11Z,14Z,17Z)/18:1(9Z)) = 1,2-Diacyl-sn-glycerol(16:1(9Z)/20:5(5Z,8Z,11Z,14Z,17Z)) + Phosphatidylcholine(18:1(9Z)/18:1(9Z))
